Organism: Homo sapiens
EC: 6.1.1.10

Reactions catalysed:
Selenomethionine + Adenosine triphosphate + tRNA(Met) => Selenomethionyl-tRNA(Met) + Adenosine monophosphate + Pyrophosphate
L-Methionine + Adenosine triphosphate + tRNA(Met) => L-Methionyl-tRNA(Met) + Adenosine monophosphate + Pyrophosphate
Selenohomocysteine => Selenomethionyl-tRNA(Met)
Selenomethionine => Selenomethionyl-tRNA(Met)

Enzyme or complex: Methionine--tRNA ligase, cytoplasmic (MARS, UniProt P56192)